Protein: Zc3hc1 (zinc finger, C3HC type 1)
Species: Mus musculus
Database: PhosphoSitePlus regulatory sites
Protein type: Cell cycle regulation; Ubiquitin conjugating system
UniProt: Q80YV2

Modified sites with a known effect (2):
- S353 phosphorylation: PIVSRTRsWESSSPV | function: molecular association, regulation | process: cell cycle regulation | protein binding: CUL1 (disrupted) | note: ERK2 phosphorylation at G2/M is sufficient dissociation of SCF core complex at G2/M. | PMID 22955283
- S358 phosphorylation: TRSWESSsPVDRPEL | function: molecular association, regulation | process: cell cycle regulation | protein binding: CUL1 (disrupted) | note: ERK2 phosphorylation at G2/M is sufficient dissociation of SCF core complex at G2/M. | PMID 22955283
